Reaction: glycerophosphatidylethanolamine + H(+) + tetradecanoate = PE(0:0/14:0) + H2O
Mass and charge balanced.
Compounds:
- glycerophosphatidylethanolamine (MNXM1364224; chebi:52330), C5H14NO6P, charge 0, SMILES NCCOP(=O)(O)OCC(O)CO
- H(+) (MNXM1; mnx:PROTON), H, charge 1, SMILES [H+]
- tetradecanoate (MNXM314; chebi:30807), C14H27O2, charge -1, SMILES CCCCCCCCCCCCCC(=O)[O-]
- PE(0:0/14:0) (MNXM34809; chebi:145244), C19H40NO7P, charge 0, SMILES CCCCCCCCCCCCCC(=O)O[C@H](CO)COP(=O)(O)OCCN
- H2O (WATER; mnx:WATER), H2O, charge 0, SMILES [H]O[H]

The same reaction in each source database:
- BiGG: Sn-Glycero-3-phosphoethanolamine + H+ + Tetradecanoate (n-C14:0) = 2-Acyl-sn-glycero-3-phosphoethanolamine (n-C14:0) + H2O H2O
- VMH: Water + 2-Acyl-sn-glycero-3-phosphoethanolamine (n-C14:0) => h + tetradecanoate (n-C14:0) + sn-Glycero-3-phosphoethanolamine

Names: Lysophospholipase L2 (2-acylglycerophosphoethanolamine, n-C14:0)

Source identifiers: BiGG LPLIPAL2E140, VMH LPLIPAL2E140
MetaNetX MNXR101184
